MNXR152960: apolipoprotein N-acyltransferase (phosphatidylethanolamine, periplasm)

Reaction: 1,2-dihexadecanoyl-sn-glycero-3-phosphoethanolamine (MNXM32178) + applipoprotein (MNXM738204) = 2-hexadecanoyl-sn-glycero-3-phosphoethanolamine (MNXM34810) + Lipoprotein (MNXM7493)
Not balanced or not checked.
Compounds:
- 1,2-dihexadecanoyl-sn-glycero-3-phosphoethanolamine (MNXM32178; chebi:73005), C37H74NO8P, charge 0, SMILES CCCCCCCCCCCCCCCC(=O)OC[C@H](COP(=O)([O-])OCC[NH3+])OC(=O)CCCCCCCCCCCCCCC
- applipoprotein (MNXM738204; seedM:cpd15395)
- 2-hexadecanoyl-sn-glycero-3-phosphoethanolamine (MNXM34810; chebi:131743), C21H44NO7P, charge 0, SMILES CCCCCCCCCCCCCCCC(=O)O[C@H](CO)COP(=O)(O)OCCN
- Lipoprotein (MNXM7493; biggM:lpp), C19H35NO2S*2, charge 0, SMILES [*]SCC(NC(=O)CCCCCCCCCCCCCCC)C([*])=O

The same reaction in each source database:
- ModelSEED rxn08119 (apolipoprotein N-acyltransferase (phosphatidylethanolamine, periplasm); ALPATE160pp; apolipoprotein N-acyltransferase (phosphatidylethanolamine)): applipoprotein + phosphatidylethanolamine dihexadecanoyl = H+ + Lipoprotein + 2-Acyl-sn-glycero-3-phosphoethanolamine (n-C16:0)
